Organism: Homo sapiens
Source: HGNC, functional category of intercellular communication
Parent category: cell adhesion

Members (8):
- CLMP, CXADR, ESAM, GPA33, IGSF11, VSIG1, VSIG2, VSIG8

Category: igcam cxadr like